Regulated entity: PPARGC1A
Type: protein
Organism: Homo sapiens
Identifier: Q9UBK2
Protein name: Peroxisome proliferator-activated receptor gamma coactivator 1-alpha

Curated causal relations that act on it:
1. ROS (stimulus) up-regulates PPARGC1A (indirect).
  Evidence (PMID 18074631; Mus musculus): In fact, experiments with either genetic knockouts or RNAi for the PGC1s show that the ability of ROS to induce a ROS scavenging programme depends entirely on the PGC1s. This includes genes encoding mitochondrial proteins like SOD2, but also includes cytoplasmic proteins such as catalase and GPX1. Cells lacking PGC1alpha are hypersensitive to death from oxidative stress caused by H2O2 or paraquat.
2. NDN (Necdin) stabilizes PPARGC1A by binding.
  Evidence (PMID 26971449; Homo sapiens): Necdin binds and stabilizes PGC-1α Necdin strongly stabilizes PGC-1α by inhibiting its ubiquitin-dependent degradation. Forced expression of necdin enhances mitochondrial function in primary cortical neurons and human SH-SY5Y neuroblastoma cells to prevent mitochondrial respiratory chain inhibitor-induced degeneration.
3. SIRT1 (NAD-dependent protein deacetylase sirtuin-1) up-regulates the activity of PPARGC1A by deacetylation.
  Evidence (PMID 20640476; Homo sapiens): AMPK can directly phosphorylate PGC-1a at Thr177 and Ser538 in in vitro assays PGC-1a phosphorylation might not directly affect its intrinsic coactivation activity, but, rather, release it from its repressor protein p160myb [79] and/or allow deacetylation and subsequent activation by SIRT1
  Evidence (PMID 24003218; Mus musculus, skeletal muscle): SIRT1 overexpression reduces muscle wasting by blocking the activation of FoxO1 and 3 SIRT1 activation has been reported to increase dramatically endurance exercise through the activation of PGC-1_ in muscle, which stimulates fatty acid oxidation
4. AMPK (complex: PRKAB2, PRKAG1, PRKAA2, PRKAA1, PRKAG3, PRKAG2, PRKAB1) up-regulates the activity of PPARGC1A by phosphorylation at Thr178 (NHNHRIRtNPAIVKT), Ser539 (SLFNVSPsCSSFNSP).
  Evidence (PMID 17609368; Mus musculus, skeletal muscle): AMPK phosphorylates PGC-1alpha directly both in vitro and in cells. These direct phosphorylations of the PGC-1alpha protein at threonine-177 and serine-538 are required for the PGC-1alpha-dependent induction of the PGC-1alpha promoter
  Evidence (PMID 20640476; Homo sapiens): AMPK can directly phosphorylate PGC-1a at Thr177 and Ser538 in in vitro assays PGC-1a phosphorylation might not directly affect its intrinsic coactivation activity, but, rather, release it from its repressor protein p160myb [79] and/or allow deacetylation and subsequent activation by SIRT1
5. AMPK (complex: PRKAB2, PRKAG1, PRKAA2, PRKAA1, PRKAG3, PRKAG2, PRKAB1) up-regulates PPARGC1A by phosphorylation at Thr178 (NHNHRIRtNPAIVKT), Ser539 (SLFNVSPsCSSFNSP).
  Evidence (PMID 17609368; Homo sapiens, muscle, skeletal muscle): Ampk phosphorylates pgc-1alpha directly both in vitro and in cells. These direct phosphorylations of the pgc-1alpha protein at threonine-177 and serine-538.
6. MAPK14 (Mitogen-activated protein kinase 14) up-regulates PPARGC1A by phosphorylation at Ser266 (SLPLTPEsPNDPKGS), Thr299 (AGLTPPTtPPHKANQ), Thr263 (TTLSLPLtPESPNDP).
  Evidence (PMID 11741533; Homo sapiens, muscle): Cytokine stimulation of energy expenditure through p38 map kinase activation of ppargamma coactivator-1we show here that many cytokines activate the transcriptional ppar gamma coactivator-1 (pgc-1) through phosphorylation by p38 kinase, resulting in stabilization and activation of pgc-1 proteinp38 mapk directly phosphorylates pgc-1 on residues threonine 262, serine 265, and threonine 298
7. PRKAA1 (5'-AMP-activated protein kinase catalytic subunit alpha-1) up-regulates the activity of PPARGC1A by phosphorylation at Thr178 (NHNHRIRtNPAIVKT), Ser539 (SLFNVSPsCSSFNSP); acting in AMPK.
  Evidence (PMID 17609368; Homo sapiens, muscle, skeletal muscle): Ampk phosphorylates pgc-1alpha directly both in vitro and in cells. These direct phosphorylations of the pgc-1alpha protein at threonine-177 and serine-538.
  Evidence (PMID 17609368; Mus musculus, skeletal muscle): AMPK phosphorylates PGC-1alpha directly both in vitro and in cells. These direct phosphorylations of the PGC-1alpha protein at threonine-177 and serine-538 are required for the PGC-1alpha-dependent induction of the PGC-1alpha promoter
8. BMP7 (Bone morphogenetic protein 7) up-regulates PPARGC1A by transcriptional regulation (indirect).
  Evidence (PMID 18719589; Homo sapiens; Induction of mitochondrial biogenesis): Bmp7 activates a full program of brown adipogenesis including induction of early regulators of brown fat fate prdm16 (pr-domain-containing 16; ref. 4) and pgc-1alpha (peroxisome proliferator-activated receptor-gamma (ppargamma) coactivator-1alpha; ref. 5), increased expression of the brown-fat-defining marker uncoupling protein 1 (ucp1) and adipogenic transcription factors ppargamma and ccaat/enhancer-binding proteins (c/ebps), and induction of mitochondrial biogenesis via p38 mitogen-activated protein (map) kinase-(also known as mapk14) and pgc-1-dependent pathways
9. BMP7 (Bone morphogenetic protein 7) increases the expression of PPARGC1A by transcriptional regulation (indirect).
  Evidence (PMID 18719589; Homo sapiens; induction of mitochondrial biogenesis): Bmp7 activates a full program of brown adipogenesis including induction of early regulators of brown fat fate prdm16 (pr-domain-containing 16;ref. 4) and pgc-1alpha (peroxisome proliferator-activated receptor-gamma (ppargamma) coactivator-1alpha;ref. 5), increased expression of the brown-fat-defining marker uncoupling protein 1 (ucp1) and adipogenic transcription factors ppargamma and ccaat/enhancer-binding proteins (c/ebps), and induction of mitochondrial biogenesis via p38 mitogen-activated protein (map) kinase-(also known as mapk14) and pgc-1-dependent pathways
10. CREB1 (Cyclic AMP-responsive element-binding protein 1) increases the expression of PPARGC1A by transcriptional regulation.
  Evidence (PMID 11557984; Mus musculus): CREB was found to induce expression of the gluconeogenic programme through the nuclear receptor coactivator PGC-1, which is shown here to be a direct target for CREB regulation in vivo
11. PPARG (Peroxisome proliferator-activated receptor gamma) increases the expression of PPARGC1A by transcriptional regulation.
  Evidence (PMID 32991581; Mus musculus, C2C12 cell; brain): NFIA binds to and activates the brown-fat-specific enhancers even before differentiation and later facilitates the binding of PPARgamma NFIA has at least three functions on the transcriptional regulation of brown fat [2]. First, NFIA activates adipogenesis per se, through activating the transcription of Pparg, which encodes PPARgamma. Second, NFIA also activates the brown-fat-specific gene expression (such as Ucp1 and Ppargc1a) independent of the degree of adipocyte differentiation, through facilitating the binding of PPARgamma to the brown-fat-specific enhancers. Third, NFIA represses myogenesis through suppression of myogenic transcription factors such as Myod1 as well as Myog,
12. PPARGC1A (Peroxisome proliferator-activated receptor gamma coactivator 1-alpha) increases the expression of PPARGC1A by transcriptional regulation (indirect).
  Evidence (PMID 17609368; Homo sapiens, muscle, skeletal muscle): Furthermore, ampk directly phosphorylates pgc-1?, And this phosphorylation mediates an increase in pgc-1? Protein action on the pgc-1? Promoter.
13. SIRT1 (NAD-dependent protein deacetylase sirtuin-1) increases the expression of PPARGC1A by transcriptional regulation.
  Evidence (PMID 21633182; Homo sapiens): Interestingly, SIRT1 suppresses PPARγ but activates PGC-1α , and thus affects the clock network through multiple mechanisms.
14. SIRT1 (NAD-dependent protein deacetylase sirtuin-1) up-regulates the quantity of PPARGC1A by transcriptional regulation (indirect).
  Evidence (PMID 19553684; Homo sapiens): Collectively, these data indicate that SIRT1 controls PGC-1alpha gene expression in skeletal muscle and that MyoD is a key mediator of this action
15. STAT6 (Signal transducer and activator of transcription 6) increases the expression of PPARGC1A by transcriptional regulation (indirect).
  Evidence (PMID 20508200; Homo sapiens): Phosphorylated STAT6 dimerizes and translocates to the nucleus where it induces the expression of its target genes, including markers (Arg1, Chi3l3, Mrc1, Mgl1, and Retnla) and regulators (Pparalpha, Ppargamma and PGC-1?) of alternative activation.
16. STOML2 (Stomatin-like protein 2, mitochondrial) increases the expression of PPARGC1A by transcriptional regulation (indirect).
  Evidence (PMID 21746876; Homo sapiens): We performed real-time RT-PCR to measure the levels of PGC-1alpha mRNA and found that these were increased in SLP-2hi cells (Fig. 3h), supporting the idea that upregulation of SLP-2 expression is associated with an increase in the expression of mitochondrially targeted genes.
17. TFEB (Transcription factor EB) increases the expression of PPARGC1A by transcriptional regulation (indirect).
  Evidence (PMID 33176151): Here we show that the transcription factor EB (TFEB), a master regulator of lysosomal biogenesis and autophagy, is induced by starvation through an autoregulatory feedback loop and exerts a global transcriptional control on lipid catabolism via Ppargc1α and Ppar1α.
18. ZNF746 (Zinc finger protein 746) increases the expression of PPARGC1A by transcriptional regulation.
  Evidence (PMID 21376232; Homo sapiens, SH-SY5Y cell): PARIS represses the expression of the transcriptional coactivator, PGC-1α and the PGC-1α target gene, NRF-1 by binding to insulin response sequences in the PGC-1α promoter.
19. FOXO (protein family: FOXO6, FOXO3, FOXO4, FOXO1) down-regulates PPARGC1A (indirect).
  Evidence (PMID 20577053; Homo sapiens): Foxo1 antagonized ppargamma activity and vice versa indicating that these transcription factors functionally interact in a reciprocal antagonistic manner.
  Evidence (PMID 16308421; Homo sapiens): Foxo1 antagonized ppargamma activity and vice versa indicating that these transcription factors functionally interact in a reciprocal antagonistic manner.
20. FOXO1 (Forkhead box protein O1) down-regulates PPARGC1A (indirect).
  Evidence (PMID 20577053; Homo sapiens): Foxo1 antagonized ppargamma activity and vice versa indicating that these transcription factors functionally interact in a reciprocal antagonistic manner.
  Evidence (PMID 16308421; Homo sapiens): Foxo1 antagonized ppargamma activity and vice versa indicating that these transcription factors functionally interact in a reciprocal antagonistic manner.
21. AKT (protein family: AKT1, AKT2, AKT3) down-regulates the activity of PPARGC1A by phosphorylation at Ser571 (RMRSRSRsFSRHRSC).
  Evidence (PMID 17554339; Homo sapiens, liver): Here we describe a mechanism by which insulin, through the intermediary protein kinase akt2/protein kinase b (pkb)-beta, elicits the phosphorylation and inhibition of the transcriptional coactivator peroxisome proliferator-activated receptor-coactivator 1alpha (pgc-1alpha), a global regulator of hepatic metabolism during fasting / phosphorylation of pgc-1alpha At ser570 Is required for akt to inhibit recruitment of pgc-1alpha To chromatin.
22. AKT1 (RAC-alpha serine/threonine-protein kinase) down-regulates the activity of PPARGC1A by phosphorylation at Ser571 (RMRSRSRsFSRHRSC).
  Evidence (PMID 17554339; Homo sapiens, liver): Here we describe a mechanism by which insulin, through the intermediary protein kinase akt2/protein kinase b (pkb)-beta, elicits the phosphorylation and inhibition of the transcriptional coactivator peroxisome proliferator-activated receptor-coactivator 1alpha (pgc-1alpha), a global regulator of hepatic metabolism during fasting / phosphorylation of pgc-1alpha At ser570 Is required for akt to inhibit recruitment of pgc-1alpha To chromatin.
23. AKT2 (RAC-beta serine/threonine-protein kinase) down-regulates PPARGC1A by phosphorylation at Ser571 (RMRSRSRsFSRHRSC).
  Evidence (PMID 17554339; Homo sapiens): Here we describe a mechanism by which insulin, through the intermediary protein kinase akt2/protein kinase b (pkb)-beta, elicits the phosphorylation and inhibition of the transcriptional coactivator peroxisome proliferator-activated receptor-coactivator 1alpha (pgc-1alpha), a global regulator of hepatic metabolism during fasting / phosphorylation of pgc-1? At ser?570 Is required for akt to inhibit recruitment of pgc-1? To chromatin.
24. AKT2 (RAC-beta serine/threonine-protein kinase) down-regulates the activity of PPARGC1A by phosphorylation at Ser571 (RMRSRSRsFSRHRSC).
  Evidence (PMID 17554339; Mus musculus): Here we describe a mechanism by which insulin, through the intermediary protein kinase Akt2/protein kinase B (PKB)-beta, elicits the phosphorylation and inhibition of the transcriptional coactivator peroxisome proliferator-activated receptor-coactivator 1alpha (PGC-1alpha), a global regulator of hepatic metabolism during fasting. Akt phosphorylates PGC-1α at Ser 570.
25. CLK2 (Dual specificity protein kinase CLK2) down-regulates the activity of PPARGC1A by phosphorylation.
  Evidence (PMID 20074525; Homo sapiens): Clk2 could also repress PGC-1alpha activation of Foxo1 on the IRS response element , as well as repress the Pepck promoter . Clk2 phosphorylates and represses PGC-1α.
26. GSK3B (Glycogen synthase kinase-3 beta) down-regulates the quantity of PPARGC1A by phosphorylation.
  Evidence (PMID 25118933; Homo sapiens): GSK3β is an important serine/threonine kinase to regulate PPARγ coactivator-1α degradation. , GSK3β reduces PPARγ coactivator-1α levels by phosphorylating PPARγ coactivator-1α and subsequently stimulating PPARγ coactivator-1α degradation by the ubiquitin-proteasomal system. Within them, GSK3beta, which can phosphorylate PGC-1alpha and promote its ubiquitin mediated degradation , , was upregulated significantly in mnd2 mouse brain and spinal cord compared with that in wide-type mice (XREF_FIG).
27. PRKDC (DNA-dependent protein kinase catalytic subunit) destabilizes PPARGC1A by phosphorylation at Ser636 (SRRPRYDsYEEYQHE).
  Evidence (PMID 36696363; Homo sapiens, glioblastoma multiforme cell line): Mechanistically, PGC1α was phosphorylated at serine (S) 636 by DNA-dependent protein kinase in response to irradiation. Phosphorylation at S636 promoted the degradation of PGC1α by facilitating its binding to the E3 ligase RNF34.
28. TRPV4 (Transient receptor potential cation channel subfamily V member 4) represses the expression of PPARGC1A by transcriptional regulation (indirect).
  Evidence (PMID 23021218; Mus musculus, adipocyte): TRPV4 negatively regulated the expression of PGC1α, UCP1, and cellular respiration. Additionally, it potently controlled the expression of multiple proinflammatory genes involved in the development of insulin resistance.
29. FBXW7 (F-box/WD repeat-containing protein 7) destabilizes PPARGC1A by ubiquitination.
  Evidence (PMID 26971449): We then examined the effect of necdin on ubiquitin-dependent degradation of PGC-1α using Rnf34, a PGC-1α E3 ubiquitin ligase22. Rnf34 reduced the PGC-1α level, and necdin completely inhibited the reduction (Fig. 4i). In addition, necdin strongly suppressed Rnf34-mediated ubiquitination of PGC-1α (Fig. 4j). Necdin also protected PGC-1α against ubiquitination mediated by Fbxw7, another PGC-1α E3 ubiquitin ligase23 (Fig. 4k). These data indicate that necdin stabilizes PGC-1α by inhibiting its degradation in the ubiquitin-proteasomal system.
30. RNF34 (E3 ubiquitin-protein ligase RNF34) destabilizes PPARGC1A by ubiquitination.
  Evidence (PMID 36696363; Homo sapiens, glioblastoma multiforme cell line): Mechanistically, PGC1α was phosphorylated at serine (S) 636 by DNA-dependent protein kinase in response to irradiation. Phosphorylation at S636 promoted the degradation of PGC1α by facilitating its binding to the E3 ligase RNF34.
  Evidence (PMID 26971449): We then examined the effect of necdin on ubiquitin-dependent degradation of PGC-1α using Rnf34, a PGC-1α E3 ubiquitin ligase22. Rnf34 reduced the PGC-1α level, and necdin completely inhibited the reduction (Fig. 4i). In addition, necdin strongly suppressed Rnf34-mediated ubiquitination of PGC-1α (Fig. 4j). Necdin also protected PGC-1α against ubiquitination mediated by Fbxw7, another PGC-1α E3 ubiquitin ligase23 (Fig. 4k). These data indicate that necdin stabilizes PGC-1α by inhibiting its degradation in the ubiquitin-proteasomal system.